Reaction: acetylcholine [side 1] = acetylcholine [side 2]
Mass and charge balanced. Transport between compartments.

The same reaction in each source database:
- BiGG: Acetylcholine [cytosol] = Acetylcholine [nucleus]
- BiGG: Acetylcholine [model boundary] = Acetylcholine [cytosol]
- BiGG: Acetylcholine [model boundary] = Acetylcholine [extracellular]
- BiGG: Acetylcholine [cytosol] = Acetylcholine [extracellular]
- MetaCyc: acetylcholine [outside] => acetylcholine [inside]
- Rhea: acetylcholine(in) = acetylcholine(out)
- ModelSEED: Acetylcholine [outside] = Acetylcholine [inside]
- VMH: acetylcholine [nucleus] => acetylcholine [cytosol]
- VMH: acetylcholine [extracellular] => acetylcholine [cytosol]

Names: Acetylcholin transport, nuclear trhough pores; DM ach; Acetylcholine exchange; Major Facilitator(MFS); ACH3-RXN.cv
EC numbers: 2.A.1.19.1
Source identifiers: BiGG ACHtn, BiGG DM_ach_c, BiGG EX_ach_e, BiGG r2338, MetaCyc ACH3-RXN, Rhea 74663, ModelSEED rxn19035, VMH ACHtn, VMH r2338
MetaNetX MNXR95267
